AHCYL1 (Homo sapiens): relations recorded in Comparative Toxicogenomics Database
This database curates links between chemicals and genes. Its gene-to-gene pairs are inferred by rule, often only because both genes are linked to the same chemical, so the cited papers may not show a direct effect.

AHCYL1 has its expression controlled by INS [PMID 28628672].
AHCYL1 is affected by 17alpha-ethynylestradiol [PMID 26865667]; 2,2',4,4'-Tetrabromodiphenyl ether [PMID 31675489]; 2,4,6-tribromophenol [PMID 31675489]; 2,4-dibromophenyl 2,4,6-tribromophenyl ether [PMID 31675489]; 3,3',5,5'-tetrabromobisphenol A [PMID 31675489]; 3-isobutyl-1-methyl-7H-xanthine [PMID 28628672]; 4,4'-sulfonyldiphenol [PMID 31945527, 34186270]; Arsenic [PMID 25304211]; Arsenic Trioxide [PMID 22521957]; Bisphenol B [PMID 34186270]; CGP 52608 [PMID 28238834]; Lactic Acid [PMID 30851411]; Resveratrol [PMID 23557933]; all-trans-retinoic acid [PMID 33167477]; benzo[a]pyrene [PMID 27901495]; benzo[a]pyrene diol epoxide I [PMID 19150397]; bisphenol A [PMID 28628672, 31675489, 34186270]; bisphenol F [PMID 28628672]; butanal [PMID 26079696]; coumestrol [PMID 19167446]; decabromodiphenyl ether [PMID 31675489]; dexamethasone [PMID 28628672]; genistein [PMID 26865667]; indometacin [PMID 28628672]; ivermectin [PMID 32959892].
AHCYL1 is affected by nickel atom [PMID 23195993]; nickel sulfate [PMID 18202158]; phenobarbital [PMID 19159669, 23091169]; raloxifene hydrochloride [PMID 14699072]; sunitinib [PMID 31533062]; urethane [PMID 28818685]; valproic acid [PMID 25979313].
AHCYL1 is in a complex with RORA.